3-hydroxybutane-1,2,3-tricarboxylate (cpd38141) in ModelSEED biochemistry

formula C7H7O7, charge -3; SMILES CC(O)(C(=O)[O-])C(CC(=O)[O-])C(=O)[O-]; InChIKey HHKPKXCSHMJWCF-UHFFFAOYSA-K

Synonyms: 1-hydroxy-1-methylpropane-1,2,3-tricarboxylate

ChEBI 141790

Consumed in:
- 3-hydroxybutane-1,2,3-tricarboxylate <=> H2O + cis-2-Methylaconitate (rxn54299)
- 3-hydroxybutane-1,2,3-tricarboxylate <=> Pyruvate + Succinate (rxn54300)